# Zadh2 (Prostaglandin reductase-3, Q8BGC4), Mus musculus

Lipid metabolism enzyme curated in SwissLipids (SLP:000001624). Curated reactions: 4.

- 15-oxoprostaglandin E2 + NADPH + H(+) => 13,14-dihydro-15-oxo-prostaglandin E2 + NADP(+) [RHEA:11914]
- 15-oxoprostaglandin E1 + NADPH + H(+) => 13,14-dihydro-15-oxo-prostaglandin E1 + NADP(+) [RHEA:50586]
- 15-oxoprostaglandin F2alpha + NADPH + H(+) => 13,14-dihydro-15-oxo-PGF2alpha + NADP(+) [RHEA:50590]
- 15-oxoprostaglandin F1alpha + NADPH + H(+) => 13,14-dihydro-15-oxo-prostaglandin F1alpha + NADP(+) [RHEA:50594]